A microbial biodegradation pathway
2-Aminobenzoate is an intermediate derived from tryptophan and other indole ring-containing compounds. The catabolism of 2-aminobenzoate has largely been studied with aerobic bacteria. Its aerobic degradation is documented elsewhere in the UM-BBD. More recently, anaerobic catabolism of 2-Aminobenzoate has been studied and proceeds with initial esterification of the carboxyl group to coenzyme A (Altenschmidt et al., 1991). The subsequent proposed reduction of 2-aminobenzoyl-CoA to benzoyl-CoA is reminiscent of reductive deamination reported for the catabolism of nitroaromatic compounds, such as trinitrotoluene (TNT), following reduction of the nitro groups to form an aniline derivative (Lochmeyer et al., 1992).
Organisms known to start this pathway: Pseudomonas sp. K 172; Pseudomonas sp. KB 740.

Reactions in order from the starting compound:
1. 2-aminobenzoate-CoA ligase (EC 6.2.1.32): 2-Aminobenzoate (Nc1ccccc1C([O-])=O) + ATP + CoASH => 2-Aminobenzoyl-CoA (CC(C)(COP(O)(=O)OP(O)(=O)OC[C@H]1O[C@H]([C@H](O)[C@@H]1OP(O)(O)=O)n1cnc2c(N)ncnc12)[C@@H](O)C(=O)NCCC(=O)NCCSC(=O)c1ccccc1N) + AMP + PPi; reference: Altenschmidt U, Oswald B, Fuchs G. J Bacteriol (1991) 173(17): 5494-501.
2. 2-aminobenzoyl-CoA reductase (EC 1.4.-.-): 2-Aminobenzoyl-CoA (CC(C)(COP(O)(=O)OP(O)(=O)OC[C@H]1O[C@H]([C@H](O)[C@@H]1OP(O)(O)=O)n1cnc2c(N)ncnc12)[C@@H](O)C(=O)NCCC(=O)NCCSC(=O)c1ccccc1N) + 2H+ + 2e- => Benzoyl-CoA (CC(C)(COP(O)(=O)OP(O)(=O)OCC1OC(C(O)C1OP(O)(O)=O)n1cnc2c(N)ncnc12)C(O)C(=O)NCCC(=O)NCCSC(=O)c1ccccc1) + NH3; rule bt0199: 2-Aminobenzoyl-CoA derivative to Benzoyl-CoA derivative; reference: Lochmeyer C, Koch J, Fuchs G. J Bacteriol (1992) 174(11): 3621-8.

Text map:
              2-Aminobenzoate <------ from the Carbazole Pathway
              Pseudomonas sp.
               KB 740, K 172
                     |
                     |
                     | anthranilate-CoA
                     | ligase
                     |
                     |
                     v
             2-Aminobenzoyl-CoA
                     |
                     |
                     | 2-aminobenzoyl-CoA
                     | reductase
                     |
                     |
                     v
                Benzoyl-CoA
                     |
                     |
                     |
                     |
                     |
                     |
                     v
                   to the
              Benzoate Pathway
                (Anaerobic)

Pathway: 2-Aminobenzoate (anaerobic) (EAWAG-BBD).